Pathway: L-lysine biosynthesis via DAP pathway
Organism: Albidiferax ferrireducens (strain ATCC BAA-621 / DSM 15236 / T118) (Rhodoferax ferrireducens)

Class: Amino-acid biosynthesis

Sub-pathway: (S)-tetrahydrodipicolinate from L-aspartate
Step 3 of 4: 4-hydroxy-tetrahydrodipicolinate synthase, gene dapA (Rfer_2097), UniProt Q21WN2, EC 4.3.3.7
  L-aspartate 4-semialdehyde + pyruvate = (2S,4S)-4-hydroxy-2,3,4,5-tetrahydrodipicolinate + H2O + H(+) [RHEA:34171]
  Location: Cytoplasm
  Evidence for the pathway: by sequence model

Sub-pathway: LL-2,6-diaminopimelate from (S)-tetrahydrodipicolinate (succinylase route)
Step 1 of 3: 2,3,4,5-tetrahydropyridine-2,6-dicarboxylate N-succinyltransferase, gene dapD (Rfer_2046), UniProt Q21WT2, EC 2.3.1.117
  (S)-2,3,4,5-tetrahydrodipicolinate + succinyl-CoA + H2O = (S)-2-succinylamino-6-oxoheptanedioate + CoA [RHEA:17325]
  Location: Cytoplasm
  Evidence for the pathway: by sequence model
Step 3 of 3: Succinyl-diaminopimelate desuccinylase, gene dapE (Rfer_2044), UniProt Q21WT4, EC 3.5.1.18
  N-succinyl-(2S,6S)-2,6-diaminopimelate + H2O = (2S,6S)-2,6-diaminopimelate + succinate [RHEA:22608]
  Cofactors: Zn(2+), Co(2+)
  Evidence for the pathway: by sequence model

Sub-pathway: DL-2,6-diaminopimelate from LL-2,6-diaminopimelate
Step 1 of 1: Diaminopimelate epimerase, gene dapF (Rfer_3444), UniProt Q21SV0, EC 5.1.1.7
  (2S,6S)-2,6-diaminopimelate = meso-2,6-diaminopimelate [RHEA:15393]
  Location: Cytoplasm
  Evidence for the pathway: by sequence model
